Possible Homo sapiens genes, matched automatically to the figure's text: CD36, FAT1, MTOR, PIK3CA, PIK3CB, PIK3CD, PIK3CG, PIK3R3, PIK3R4, PIK3R5, PIK3R6, PIK3R1, PIK3R2, TNF

Caption: Cartoon showing the accumulation of cytoplasmatic lipid droplets (CDLs) and the onset of the inflammatory process induced by the consumption of an unbalanced diet. In a standard diet (SD) regimen, the fats are absorbed by enterocytes, processed, and sorted in chylomicrons upon the orchestrated action of leptin/PPAR-γ signaling. Conversely, the administration of a high-fat with sucrose diet (HFD w/Suc) induces an accumulation of CLDs in the small intestine of mice. Consequently, high levels of leptin lead to a downregulation of the anti-inflammatory molecule (PPAR-γ). Contextually, there was activation of the proinflammatory signaling driven by the PI3K/mTOR pathway and TNF-α, leading to mucosal inflammation.
Paper: Prolonged Chronic Consumption of a High Fat with Sucrose Diet Alters the Morphology of the Small Intestine. Roberta Sferra, et al. Int J Mol Sci. 2021 Jul;22(14):7280. PMC8303301, F11
Pathway figure: Prolonged Chronic Consumption of a High Fat with Sucrose Diet Alters the Morphology of the Small Intestine
